Aspulvinone E (cpd01371) in ModelSEED biochemistry

formula C17H12O5, charge 0, mass 295.0; SMILES O=C1O/C(=C\c2ccc(O)cc2)C(=O)C1c1ccc(O)cc1; InChIKey SQNUFIVZRRTSMY-ZROIWOOFSA-N

Synonyms: (2E)-2-(4-hydroxybenzylidene)-4-(4-hydroxyphenyl)-5-oxo-2,5-dihydrofuran-3-olate; (2E)-4-(4-hydroxyphenyl)-2-[(4-hydroxyphenyl)methylidene]-5-oxo-2,5-dihydrofuran-3-olate; (2Z)-2-(4-hydroxybenzylidene)-4-(4-hydroxyphenyl)-5-oxo-2,5-dihydrofuran-3-olate; (2Z)-4-(4-hydroxyphenyl)-2-[(4-hydroxyphenyl)methylidene]-5-oxo-2,5-dihydrofuran-3-olate; (5Z)-4-Hydroxy-3-(4-hydroxyphenyl)-5-[(4-hydroxyphenyl)methylene]-2(5H)-furanone; aspulvinone E anion; aspulvinone-e; isoaspulvinone E

KEGG C02006; MetaCyc ASPULVINONE-E; ChEBI 149620, 58240

Consumed in:
- 2 DMAPP + Aspulvinone E => 2 PPi + Aspulvinone H (rxn02693, EC 2.5.1.35)
- H2O + Aspulvinone E => 2 p-hydroxyphenylpyruvate (rxn55539)